One subsystem of Berzins2022 - Crypthecodinium cohnii medium scale model (BioModels MODEL2112300001), a genome-scale metabolic model of Crypthecodinium cohnii: 8 reactions.

1. Acetolactate synthase, EC 2.2.1.6
   CO2 + (S)-2-Acetolactate <-> 2 Pyruvate  (cytoplasm)
   Note: Included by getKEGGModelForOrganism (using HMMs)

2. Ketol-acid reductoisomerase, (R)-2,3-Dihydroxy-3-methylbutanoate forming, EC 1.1.1.86
   NADP+ + (R)-2,3-Dihydroxy-3-methylbutanoate <-> NADPH + H+ + 3-Hydroxy-3-methyl-2-oxobutanoic acid  (cytoplasm)
   Note: Included by getKEGGModelForOrganism (using HMMs)

3. Ketol-acid reductoisomerase,  3-Hydroxy-3-methyl-2-oxobutanoic acid forming, EC 1.1.1.86, 5.4.99.3
   (S)-2-Acetolactate <-> 3-Hydroxy-3-methyl-2-oxobutanoic acid  (cytoplasm)
   Note: Included by getKEGGModelForOrganism (using HMMs)

4. L threonine deaminase  mitochondrial, EC 4.3.1.19
   L-Threonine <-> 2-Oxobutanoate + Ammonia  (mitochondrion)
   Note: Included by getKEGGModelForOrganism (using HMMs)

5. Leucine transaminase  mitochondrial, EC 2.6.1.6, 2.6.1.42, 2.6.1.67
   2-Oxoglutarate + L-Leucine <-> L-Glutamate + 4-Methyl-2-oxopentanoate  (mitochondrion)
   Note: Included by getKEGGModelForOrganism (using HMMs)

6. 3-isopropylmalate dehydratase, EC 4.2.1.33
   (2R,3S)-3-Isopropylmalate <-> H2O + 2-Isopropylmaleate  (cytoplasm)
   Note: Included by getKEGGModelForOrganism (using HMMs)

7. 2-isopropylmalate hydratase, EC 4.2.1.33
   alpha-Isopropylmalate <-> H2O + 2-Isopropylmaleate  (cytoplasm)
   Note: Included by getKEGGModelForOrganism (using HMMs)

8. 2-isopropylmalate synthase, EC 2.3.3.13
   CoA + alpha-Isopropylmalate <-> H2O + Acetyl-CoA + 3-Methyl-2-oxobutanoic acid  (cytoplasm)
   Note: Included by getKEGGModelForOrganism (using HMMs)

Subsystem: Valine, leucine and isoleucine biosynthesis